PHF14: pathway-derived functional interactions
Reactome functional interaction network. Organism: Homo sapiens.

PHF14 is acted on by [expression control] EGR1.